Fluorene degradation in Arabidopsis thaliana
Subsystem of OptFlux repository model AraGEM, a genome-scale metabolic model of Arabidopsis thaliana. It holds 5 reactions and 74 genes.

- Acetaldehyde + Pyruvate_c <=> 4-Hydroxy-2-oxopentanoate in the cytosol. threonine aldolase family protein (EC 4.1.3.39), no gene assigned.
- 2-Hydroxymuconate => (Z)-5-Oxohex-2-enedioate in the cytosol. enoyl-CoA hydratase/isomerase family (EC 5.3.2.-), no gene assigned.
- (Z)-5-Oxohex-2-enedioate + H2O_c => 4-Hydroxy-2-oxopentanoate + CO2_c in the cytosol. 2,3-biphosphoglycerate-independent phosphoglycerate mutase family protein / phosphoglyceromutase family protein (EC 4.1.1.-), encoded by AT4G09520.
- (+)-(3S,4R)-cis-3,4-Dihydroxy-3,4-dihydrofluorene => 3,4-Dihydroxyfluorene + 2 H+_c in the cytosol. isoflavone reductase, putative (EC 1.3.1.-), encoded by AT1G75280 or PRR2.
- Fluorene + Oxygen_c + 2 H+_c + 2 e- => Fluoren-9-ol + H2O_c in the cytosol. cytochrome P450, putative (EC 1.14.-.-), encoded by CYP78A8 or CYP86A4 or CYP77B1 or CYP71A18 or CYP71B28 or CYP71B29 or CYP78A5 or CYP71A12 or CYP71A13 or LYC or CYP90D1 or CYP71B16 or CYP71B17 or CYP71B19 or CYP71B21 or CYP71B22 or CYP71B23 or CYP71B3 or CYP71B24 or CYP71B25 or CYP71B4 or CYP71B26 or CYP71B34 or CYP71B35 or CYP71B36 or PAD3 or BR6OX2 or CYP71B38 or BT2 or CYP76G1 or CYP71B5 or CYP71B30P or CYP71B31 or CYP94D2 or DES-1-LIKE or CYP71A19 or CYP71A20 or CYP705A2 or CYP705A3 or CYP82C4 or FAH1 or ROT3 or CYP81H1 or CYP81D5 or CYP81D4 or CYP81D3 or CYP81D2 or CYP81D8 or CYP81F3 or CYP81F4 or CYP91A2 or CYP84A4 or CYP77A9 or CYP77A4 or CPD or CYP78A7 or CYP86B1 or CYP71A15 or CYP71A14 or CYP71B11 or CYP71B12 or CYP71B13 or CYP71B14 or CYP81D1 or BR6OX1 or CYP71A16 or CYP96A4 or LUT2 or CYP81F2 or CYP71B10 or CYP86A1.

Genes: AT4G09520, CYP78A8, CYP86A4, CYP77B1, CYP71A18, CYP71B28, CYP71B29, CYP78A5, CYP71A12, CYP71A13, LYC, CYP90D1, CYP71B16, CYP71B17, CYP71B19, CYP71B21, CYP71B22, CYP71B23, CYP71B3, CYP71B24, CYP71B25, CYP71B4, CYP71B26, CYP71B34, CYP71B35, CYP71B36, PAD3, BR6OX2, CYP71B38, BT2, CYP76G1, CYP71B5, CYP71B30P, CYP71B31, CYP94D2, DES-1-LIKE, CYP71A19, CYP71A20, CYP705A2, CYP705A3, CYP82C4, FAH1, ROT3, CYP81H1, CYP81D5, CYP81D4, CYP81D3, CYP81D2, CYP81D8, CYP81F3, CYP81F4, CYP91A2, CYP84A4, CYP77A9, CYP77A4, CPD, CYP78A7, CYP86B1, CYP71A15, CYP71A14, CYP71B11, CYP71B12, CYP71B13, CYP71B14, CYP81D1, BR6OX1, CYP71A16, CYP96A4, LUT2, CYP81F2, CYP71B10, CYP86A1, AT1G75280, PRR2